a (3R)-3-hydroxyacyl-CoA = a (3S)-3-hydroxyacyl-CoA
Rhea reaction RHEA:34083

Left side:
- a (3R)-3-hydroxyacyl-CoA [(R)-3-hydroxyacyl-CoA(4−)]: CHEBI:57319; formula C24H35N7O18P3SR, charge -4; SMILES [1*][C@@H](O)CC(=O)SCCNC(=O)CCNC(=O)[C@H](O)C(C)(C)COP(=O)([O-])OP(=O)([O-])OC[C@H]1O[C@@H](n2cnc3c(N)ncnc32)[C@H](O)[C@@H]1OP(=O)([O-])[O-]
Right side:
- a (3S)-3-hydroxyacyl-CoA [(S)-3-hydroxyacyl-CoA(4−)]: CHEBI:57318; formula C24H35N7O18P3SR, charge -4; SMILES [1*][C@H](O)CC(=O)SCCNC(=O)CCNC(=O)[C@H](O)C(C)(C)COP(=O)([O-])OP(=O)([O-])OC[C@H]1O[C@@H](n2cnc3c(N)ncnc32)[C@H](O)[C@@H]1OP(=O)([O-])[O-]
Reaction SMILES (left to right): [1*][C@@H](O)CC(=O)SCCNC(=O)CCNC(=O)[C@H](O)C(C)(C)COP(=O)([O-])OP(=O)([O-])OC[C@H]1O[C@@H](N2C=NC3=C2N=CN=C3N)[C@H](O)[C@@H]1OP(=O)([O-])[O-]>>[1*][C@H](O)CC(=O)SCCNC(=O)CCNC(=O)[C@H](O)C(C)(C)COP(=O)([O-])OP(=O)([O-])OC[C@H]1O[C@@H](N2C=NC3=C2N=CN=C3N)[C@H](O)[C@@H]1OP(=O)([O-])[O-]
Status: approved, chemically balanced.
Cross-references: MetaCyc OHBUTYRYL-COA-EPIM-RXN
